CellML model, repository ModellingWebLab/weblab-fc: Computer model of action potential of mouse ventricular myocytes

Publication: PMID 15142845

This CellML model runs in both OpenCell and COR to reproduce the the action potential traces from Figure 16 of the publication. This model represents the SEPTAL CELL variant as described in Bondarenko et al.'s 2004 paper.
ABSTRACT: We have developed a mathematical model of the mouse ventricular myocyte action potential (AP) from voltage-clamp data of the underlying currents and Ca2+ transients. Wherever possible, we used Markov models to represent the molecular structure and function of ion channels. The model includes detailed intracellular Ca2+ dynamics, with simulations of localized events such as sarcoplasmic Ca2+ release into a small intracellular volume bounded by the sarcolemma and sarcoplasmic reticulum. Transporter-mediated Ca2+ fluxes from the bulk cytosol are closely matched to the experimentally reported values and predict stimulation rate-dependent changes in Ca2+ transients. Our model reproduces the properties of cardiac myocytes from two different regions of the heart: the apex and the septum. The septum has a relatively prolonged AP, which reflects a relatively small contribution from the rapid transient outward K+ current in the septum. The attribution of putative molecular bases for several of the component currents enables our mouse model to be used to simulate the behavior of genetically modified transgenic mice.
The original paper reference is cited below:
Computer model of action potential of mouse ventricular myocytes, Vladimir E. Bondarenko, Gyula P. Szigeti, Glenna C. L. Bett, Song-Jung Kim, and Randall L. Rasmusson, 2004, American Journal of Physiology, 287, H1378-H1403. PubMed ID: 15142845

Component membrane
  values: V = -82.4202 millivolt, Cm = 1 microF per cm2, Vmyo = 2.584e-05 microlitre, VJSR = 1.2e-07 microlitre, VNSR = 2.098e-06 microlitre, Vss = 1.485e-09 microlitre, Acap = 0.0001534 cm2, Ko = 5400 micromolar, Nao = 140000 micromolar, Cao = 1800 micromolar, R = 8.314 joule per mole kelvin, T = 298 kelvin, F = 96.5 coulomb per millimole, stim_start = 100 millisecond, stim_end = 100000 millisecond, stim_period = 71.43 millisecond, stim_duration = 0.5 millisecond, stim_amplitude = -80 picoA per picoF
  i_stim = {stim_amplitude if time >= stim_start and time <= stim_end and time - stim_start - floor((time - stim_start) / stim_period) * stim_period <= stim_duration; otherwise 0}
  d(V)/dtime = -(i_CaL + i_pCa + i_NaCa + i_Cab + i_Na + i_Nab + i_NaK + i_Kto_f + i_Kto_s + i_K1 + i_Ks + i_Kur + i_Kss + i_Kr + i_ClCa + i_stim)
Component calcium_concentration
  values: Cai = 0.115001 micromolar, Cass = 0.115001 micromolar, CaJSR = 1299.5 micromolar, CaNSR = 1299.5 micromolar, CMDN_tot = 50 micromolar, CSQN_tot = 15000 micromolar, Km_CMDN = 0.238 micromolar, Km_CSQN = 800 micromolar
  d(Cai)/dtime = Bi * (J_leak + J_xfer - (J_up + J_trpn + (i_Cab + i_pCa - 2 * i_NaCa) * Acap * Cm / (2 * Vmyo * F)))
  d(Cass)/dtime = Bss * (J_rel * VJSR / Vss - (J_xfer * Vmyo / Vss + i_CaL * Acap * Cm / (2 * Vss * F)))
  d(CaJSR)/dtime = BJSR * (J_tr - J_rel)
  d(CaNSR)/dtime = (J_up - J_leak) * Vmyo / VNSR - J_tr * VJSR / VNSR
  Bi = (1 + CMDN_tot * Km_CMDN / (Km_CMDN + Cai)^2)^(-1)
  Bss = (1 + CMDN_tot * Km_CMDN / (Km_CMDN + Cass)^2)^(-1)
  BJSR = (1 + CSQN_tot * Km_CSQN / (Km_CSQN + CaJSR)^2)^(-1)
Component calcium_fluxes
  values: k_plus_htrpn = 0.00237 per micromolar millisecond, k_minus_htrpn = 3.2e-05 per millisecond, k_plus_ltrpn = 0.0327 per micromolar millisecond, k_minus_ltrpn = 0.0196 per millisecond, P_RyR = 0, v1 = 4.5 per millisecond, tau_tr = 20 millisecond, v2 = 1.74e-05 per millisecond, tau_xfer = 8 millisecond, v3 = 0.45 micromolar per millisecond, Km_up = 0.5 micromolar
  J_rel = v1 * (P_O1 + P_O2) * (CaJSR - Cass) * P_RyR
  J_tr = (CaNSR - CaJSR) / tau_tr
  J_xfer = (Cass - Cai) / tau_xfer
  J_leak = v2 * (CaNSR - Cai)
  J_up = v3 * Cai^2 / (Km_up^2 + Cai^2)
  J_trpn = k_plus_htrpn * Cai * (HTRPN_tot - HTRPN_Ca) + k_plus_ltrpn * Cai * (LTRPN_tot - LTRPN_Ca) - (k_minus_htrpn * HTRPN_Ca + k_minus_ltrpn * LTRPN_Ca)
  d(P_RyR)/dtime = (-0.04) * P_RyR - 0.1 * i_CaL / i_CaL_max * exp((-(V - 5)^2) / 648)
Component calcium_buffering
  values: LTRPN_tot = 70 micromolar, HTRPN_tot = 140 micromolar, LTRPN_Ca = 11.2684 micromolar, HTRPN_Ca = 125.29 micromolar
  d(LTRPN_Ca)/dtime = k_plus_ltrpn * Cai * (LTRPN_tot - LTRPN_Ca) - k_minus_ltrpn * LTRPN_Ca
  d(HTRPN_Ca)/dtime = k_plus_htrpn * Cai * (HTRPN_tot - HTRPN_Ca) - k_minus_htrpn * HTRPN_Ca
Component ryanodine_receptors
  values: P_O1 = 1.49102e-05, P_O2 = 9.51726e-11, P_C2 = 0.00016774, k_plus_a = 0.006075 micromolar4 per millisecond, k_minus_a = 0.07125 per millisecond, k_plus_b = 0.00405 micromolar3 per millisecond, k_minus_b = 0.965 per millisecond, k_plus_c = 0.009 per millisecond, k_minus_c = 0.0008 per millisecond, m = 3, n = 4
  d(P_O1)/dtime = k_plus_a * Cass^n * P_C1 + k_minus_b * P_O2 + k_minus_c * P_C2 - (k_minus_a * P_O1 + k_plus_b * Cass^m * P_O1 + k_plus_c * P_O1)
  P_C1 = 1 - (P_C2 + P_O1 + P_O2)
  d(P_O2)/dtime = k_plus_b * Cass^m * P_O1 - k_minus_b * P_O2
  d(P_C2)/dtime = k_plus_c * P_O1 - k_minus_c * P_C2
Component L_type_calcium_current
  values: i_CaL_max = 7 picoA per picoF, E_CaL = 63 millivolt, g_CaL = 0.1729 milliS per microF, O = 9.30308e-19, C2 = 0.000124216, C3 = 5.78679e-09, C4 = 1.19816e-13, I1 = 4.97923e-19, I2 = 3.45847e-14, I3 = 1.85106e-14, Kpcb = 0.0005 per millisecond, Kpc_max = 0.23324 per millisecond, Kpc_half = 20 micromolar
  i_CaL = g_CaL * O * (V - E_CaL)
  d(O)/dtime = alpha * C4 + Kpcb * I1 + 0.001 * (alpha * I2 - Kpcf * O) - (4 * beta * O + gamma * O)
  C1 = 1 - (O + C2 + C3 + C4 + I1 + I2 + I3)
  d(C2)/dtime = 4 * alpha * C1 + 2 * beta * C3 - (beta * C2 + 3 * alpha * C2)
  d(C3)/dtime = 3 * alpha * C2 + 3 * beta * C4 - (2 * beta * C3 + 2 * alpha * C3)
  d(C4)/dtime = 2 * alpha * C3 + 4 * beta * O + 0.01 * (4 * Kpcb * beta * I1 - alpha * gamma * C4) + 0.002 * (4 * beta * I2 - Kpcf * C4) + 4 * beta * Kpcb * I3 - (3 * beta * C4 + alpha * C4 + 1 * gamma * Kpcf * C4)
  d(I1)/dtime = gamma * O + 0.001 * (alpha * I3 - Kpcf * I1) + 0.01 * (alpha * gamma * C4 - 4 * beta * Kpcf * I1) - Kpcb * I1
  d(I2)/dtime = 0.001 * (Kpcf * O - alpha * I2) + Kpcb * I3 + 0.002 * (Kpcf * C4 - 4 * beta * I2) - gamma * I2
  d(I3)/dtime = 0.001 * (Kpcf * I1 - alpha * I3) + gamma * I2 + 1 * gamma * Kpcf * C4 - (4 * beta * Kpcb * I3 + Kpcb * I3)
  alpha = 0.4 * exp((V + 12) / 10) * (1 + 0.7 * exp((-(V + 40)^2) / 10) - 0.75 * exp((-(V + 20)^2) / 400)) / (1 + 0.12 * exp((V + 12) / 10))
  beta = 0.05 * exp((-(V + 12)) / 13)
  gamma = Kpc_max * Cass / (Kpc_half + Cass)
  Kpcf = 13 * (1 - exp((-(V + 14.5)^2) / 100))
Component calcium_pump_current
  values: i_pCa_max = 1 picoA per picoF, Km_pCa = 0.5 micromolar
  i_pCa = i_pCa_max * Cai^2 / (Km_pCa^2 + Cai^2)
Component sodium_calcium_exchange_current
  values: k_NaCa = 292.8 picoA per picoF, K_mNa = 87500 micromolar, K_mCa = 1380 micromolar, k_sat = 0.1, eta = 0.35
  i_NaCa = k_NaCa * 1 / (K_mNa^3 + Nao^3) * 1 / (K_mCa + Cao) * 1 / (1 + k_sat * exp((eta - 1) * V * F / (R * T))) * (exp(eta * V * F / (R * T)) * Nai^3 * Cao - exp((eta - 1) * V * F / (R * T)) * Nao^3 * Cai)
Component calcium_background_current
  values: g_Cab = 0.000367 milliS per microF
  i_Cab = g_Cab * (V - E_CaN)
  E_CaN = R * T / (2 * F) * ln(Cao / Cai)
Component sodium_concentration
  values: Nai = 14237.1 micromolar, conc_clamp = 1
  d(Nai)/dtime = (-conc_clamp) * (i_Na + i_Nab + 3 * i_NaK + 3 * i_NaCa) * Acap * Cm / (Vmyo * F)
Component fast_sodium_current
  values: g_Na = 13 milliS per microF, shift_INa_inact = 0 millivolt, O_Na = 7.13483e-07, C_Na1 = 0.000279132, C_Na2 = 0.020752, I1_Na = 6.73345e-07, I2_Na = 1.55787e-09, IF_Na = 0.000153176, IC_Na2 = 0.0113879, IC_Na3 = 0.34278
  i_Na = g_Na * O_Na * (V - E_Na)
  E_Na = R * T / F * ln((0.9 * Nao + 0.1 * Ko) / (0.9 * Nai + 0.1 * Ki))
  C_Na3 = 1 - (O_Na + C_Na1 + C_Na2 + IF_Na + I1_Na + I2_Na + IC_Na2 + IC_Na3)
  d(C_Na2)/dtime = alpha_Na11 * C_Na3 + beta_Na12 * C_Na1 + alpha_Na3 * IC_Na2 - (beta_Na11 * C_Na2 + alpha_Na12 * C_Na2 + beta_Na3 * C_Na2)
  d(C_Na1)/dtime = alpha_Na12 * C_Na2 + beta_Na13 * O_Na + alpha_Na3 * IF_Na - (beta_Na12 * C_Na1 + alpha_Na13 * C_Na1 + beta_Na3 * C_Na1)
  d(O_Na)/dtime = alpha_Na13 * C_Na1 + beta_Na2 * IF_Na - (beta_Na13 * O_Na + alpha_Na2 * O_Na)
  d(IF_Na)/dtime = alpha_Na2 * O_Na + beta_Na3 * C_Na1 + beta_Na4 * I1_Na + alpha_Na12 * IC_Na2 - (beta_Na2 * IF_Na + alpha_Na3 * IF_Na + alpha_Na4 * IF_Na + beta_Na12 * IF_Na)
  d(I1_Na)/dtime = alpha_Na4 * IF_Na + beta_Na5 * I2_Na - (beta_Na4 * I1_Na + alpha_Na5 * I1_Na)
  d(I2_Na)/dtime = alpha_Na5 * I1_Na - beta_Na5 * I2_Na
  d(IC_Na2)/dtime = alpha_Na11 * IC_Na3 + beta_Na12 * IF_Na + beta_Na3 * C_Na2 - (beta_Na11 * IC_Na2 + alpha_Na12 * IC_Na2 + alpha_Na3 * IC_Na2)
  d(IC_Na3)/dtime = beta_Na11 * IC_Na2 + beta_Na3 * C_Na3 - (alpha_Na11 * IC_Na3 + alpha_Na3 * IC_Na3)
  alpha_Na11 = 3.802 / (0.1027 * exp((-(V + 2.5)) / 17) + 0.2 * exp((-(V + 2.5)) / 150))
  alpha_Na12 = 3.802 / (0.1027 * exp((-(V + 2.5)) / 15) + 0.23 * exp((-(V + 2.5)) / 150))
  alpha_Na13 = 3.802 / (0.1027 * exp((-(V + 2.5)) / 12) + 0.25 * exp((-(V + 2.5)) / 150))
  beta_Na11 = 0.1917 * exp((-(V + 2.5)) / 20.3)
  beta_Na12 = 0.2 * exp((-(V - 2.5)) / 20.3)
  beta_Na13 = 0.22 * exp((-(V - 7.5)) / 20.3)
  alpha_Na3 = 7e-07 * exp((-(V + 7)) / 7.7)
  beta_Na3 = 0.0084 + 2e-05 * (V + 7)
  alpha_Na2 = 1 / (0.188495 * exp((-(V + 7 - shift_INa_inact)) / 16.6) + 0.393956)
  beta_Na2 = alpha_Na13 * alpha_Na2 * alpha_Na3 / (beta_Na13 * beta_Na3)
  alpha_Na4 = alpha_Na2 / 1000
  beta_Na4 = alpha_Na3
  alpha_Na5 = alpha_Na2 / 95000
  beta_Na5 = alpha_Na3 / 50
Component sodium_background_current
  values: g_Nab = 0.0026 milliS per microF
  i_Nab = g_Nab * (V - E_Na)
Component potassium_concentration
  values: Ki = 143720 micromolar
  d(Ki)/dtime = (-conc_clamp) * (i_Kto_f + i_Kto_s + i_K1 + i_Ks + i_Kss + i_Kur + i_Kr - 2 * i_NaK) * Acap * Cm / (Vmyo * F)
Component fast_transient_outward_potassium_current
  values: g_Kto_f = 0.0798 milliS per microF, ato_f = 0.00265563, ito_f = 0.999977
  i_Kto_f = g_Kto_f * ato_f^3 * ito_f * (V - E_K)
  E_K = R * T / F * ln(Ko / Ki)
  d(ato_f)/dtime = alpha_a * (1 - ato_f) - beta_a * ato_f
  d(ito_f)/dtime = alpha_i * (1 - ito_f) - beta_i * ito_f
  alpha_a = 0.18064 * exp(0.03577 * (V + 30))
  beta_a = 0.3956 * exp((-0.06237) * (V + 30))
  alpha_i = 0.000152 * exp((-(V + 13.5)) / 7) / (0.0067083 * exp((-(V + 33.5)) / 7) + 1)
  beta_i = 0.00095 * exp((V + 33.5) / 7) / (0.051335 * exp((V + 33.5) / 7) + 1)
Component slow_transient_outward_potassium_current
  values: g_Kto_s = 0.0629 milliS per microF, ato_s = 0.000417069, ito_s = 0.998543
  i_Kto_s = g_Kto_s * ato_s * ito_s * (V - E_K)
  d(ato_s)/dtime = (ass - ato_s) / tau_ta_s
  d(ito_s)/dtime = (iss - ito_s) / tau_ti_s
  ass = 1 / (1 + exp((-(V + 22.5)) / 7.7))
  iss = 1 / (1 + exp((V + 45.2) / 5.7))
  tau_ta_s = 0.493 * exp((-0.0629) * V) + 2.058
  tau_ti_s = 270 + 1050 / (1 + exp((V + 45.2) / 5.7))
Component time_independent_potassium_current
  values: g_K1 = 0.2938 milliS per microF
  i_K1 = g_K1 * Ko / (Ko + 210) * (V - E_K) / (1 + exp(0.0896 * (V - E_K)))
Component slow_delayed_rectifier_potassium_current
  values: g_Ks = 0.00575 milliS per microF, nKs = 0.000262753
  i_Ks = g_Ks * nKs^2 * (V - E_K)
  d(nKs)/dtime = alpha_n * (1 - nKs) - beta_n * nKs
  alpha_n = 4.81333e-06 * (V + 26.5) / (1 - exp((-0.128) * (V + 26.5)))
  beta_n = 9.53333e-05 * exp((-0.038) * (V + 26.5))
Component ultra_rapidly_activating_delayed_rectifier_potassium_current
  values: g_Kur = 0.0975 milliS per microF, aur = 0.000417069, iur = 0.998543
  i_Kur = g_Kur * aur * iur * (V - E_K)
  d(aur)/dtime = (ass - aur) / tau_aur
  d(iur)/dtime = (iss - iur) / tau_iur
  tau_aur = 0.493 * exp((-0.0629) * V) + 2.058
  tau_iur = 1200 - 170 / (1 + exp((V + 45.2) / 5.7))
Component non_inactivating_steady_state_potassium_current
  values: g_Kss = 0.0324 milliS per microF, aKss = 0.000417069, iKss = 1
  i_Kss = g_Kss * aKss * iKss * (V - E_K)
  d(aKss)/dtime = (ass - aKss) / tau_Kss
  d(iKss)/dtime = 0
  tau_Kss = 39.3 * exp((-0.0862) * V) + 13.17
Component rapid_delayed_rectifier_potassium_current
  values: g_Kr = 0.078 milliS per microF, O_K = 0.000175298, C_K1 = 0.000992513, C_K2 = 0.000641229, I_K = 3.19129e-05, kb = 0.036778 per millisecond, kf = 0.023761 per millisecond
  i_Kr = g_Kr * O_K * (V - R * T / F * ln((0.98 * Ko + 0.02 * Nao) / (0.98 * Ki + 0.02 * Nai)))
  C_K0 = 1 - (C_K1 + C_K2 + O_K + I_K)
  d(C_K2)/dtime = kf * C_K1 + beta_a1 * O_K - (kb * C_K2 + alpha_a1 * C_K2)
  d(C_K1)/dtime = alpha_a0 * C_K0 + kb * C_K2 - (beta_a0 * C_K1 + kf * C_K1)
  d(O_K)/dtime = alpha_a1 * C_K2 + beta_i * I_K - (beta_a1 * O_K + alpha_i * O_K)
  d(I_K)/dtime = alpha_i * O_K - beta_i * I_K
  alpha_a0 = 0.022348 * exp(0.01176 * V)
  beta_a0 = 0.047002 * exp((-0.0631) * V)
  alpha_a1 = 0.013733 * exp(0.038198 * V)
  beta_a1 = 6.89e-05 * exp((-0.04178) * V)
  alpha_i = 0.090821 * exp(0.023391 * (V + 5))
  beta_i = 0.006497 * exp((-0.03268) * (V + 5))
Component sodium_potassium_pump_current
  values: i_NaK_max = 0.88 picoA per picoF, Km_Nai = 21000 micromolar, Km_Ko = 1500 micromolar
  i_NaK = i_NaK_max * f_NaK * 1 / (1 + (Km_Nai / Nai)^1.5) * Ko / (Ko + Km_Ko)
  f_NaK = 1 / (1 + 0.1245 * exp((-0.1) * V * F / (R * T)) + 0.0365 * sigma * exp((-V) * F / (R * T)))
  sigma = 1 / 7 * (exp(Nao / 67300) - 1)
Component calcium_activated_chloride_current
  values: g_ClCa = 10 milliS per microF, E_Cl = -40 millivolt, Km_Cl = 10 micromolar
  i_ClCa = g_ClCa * O_ClCa * Cai / (Cai + Km_Cl) * (V - E_Cl)
  O_ClCa = 0.2 / (1 + exp((-(V - 46.7)) / 7.8))